Malondialdehyde (part 3 of 5)
Homo sapiens, Comparative Toxicogenomics Database, MeSH D008315

- Thioctic Acid inhibits the reaction [[cyanoginosin LR affects lipid catabolic process] which results in increased abundance of Malondialdehyde], in Liver, Cell Line, Tumor (PMID 32061150)
- Thymol inhibits the reaction [[Diethylhexyl Phthalate affects lipid catabolic process] which results in increased abundance of Malondialdehyde], in HEK293 Cells (PMID 35521929)
- [triethylene glycol dimethacrylate affects lipid catabolic process] which results in increased abundance of Malondialdehyde, in Odontoblasts, Cell Line (PMID 33248029)
- [Valproic Acid affects lipid catabolic process] which results in increased abundance of Malondialdehyde, in Hepatocytes, Cell Line (PMID 33007364)
- 1-(2-(3,4-dichlorophenyl)ethyl)-4-methylpiperazine promotes the reaction [[ochratoxin A results in increased lipid oxidation] which results in increased abundance of Malondialdehyde], in Kidney Tubules, Proximal, Cell Line, Tumor (PMID 38896176)
- [1,3-dichloro-2-propanol results in increased lipid oxidation] which results in increased abundance of Malondialdehyde, in Hep G2 Cells (PMID 35870111)
- [1-hexadecyl-3-methylimidazolium chloride results in increased lipid oxidation] which results in increased abundance of Malondialdehyde, in Hep G2 Cells (PMID 29842889)
- [1-Methyl-4-phenylpyridinium results in increased lipid oxidation] which results in increased abundance of Malondialdehyde, in Neural Stem Cells, Cell Line, Tumor (PMID 30513525)
- [1-Methyl-4-phenylpyridinium results in increased lipid oxidation] which results in increased abundance of Malondialdehyde, in Neurons, Cell Line, Tumor (PMID 37822284)
- [1-nitropyrene affects lipid oxidation] which results in increased abundance of Malondialdehyde, in Trophoblasts, Cell Line, Transformed (PMID 37993079)
- [1-nitropyrene affects lipid oxidation] which results in increased abundance of Malondialdehyde, in Placenta, Cell Line, Tumor (PMID 37993079)
- [2,2',4,4'-tetrabromodiphenyl ether results in increased lipid oxidation] which results in increased abundance of Malondialdehyde, in Liver, Cell Line, Transformed (PMID 39922519)
- [2,2'-azobis(2-amidinopropane) results in increased lipid oxidation] which results in increased abundance of Malondialdehyde, in Skin, Melanocytes, Cell Line, Tumor (PMID 30555576)
- [2-amino-3-methylimidazo(4,5-f)quinoline affects lipid oxidation] which results in increased abundance of Malondialdehyde, in Neurons, Cell Line, Tumor (PMID 35985368)
- 2-tert-butylhydroquinone inhibits the reaction [[sodium arsenite results in increased lipid oxidation] which results in increased abundance of Malondialdehyde], in Bronchi, Epithelial Cells, Cell Line, Transformed (PMID 27774770)
- 3-benzyl-7-(2-benzoxazolyl)thio-1,2,3-triazolo(4,5-d)pyrimidine inhibits the reaction [[Hydrogen Peroxide results in increased lipid oxidation] which results in increased abundance of Malondialdehyde], in Caco-2 Cells (PMID 29854080)
- 3-methyladenine inhibits the reaction [[Quercetin results in increased lipid oxidation] which results in increased abundance of Malondialdehyde], in Tongue, Cell Line, Tumor (PMID 40009568)
- 4-phenylbutyric acid inhibits the reaction [[Particulate Matter results in increased lipid oxidation] which results in increased abundance of Malondialdehyde], in Neurons, Cell Line, Tumor (PMID 36700298)
- [4-vinyl-2,6-dimethoxyphenol results in increased lipid oxidation] which results in increased abundance of Malondialdehyde, in HeLa Cells (PMID 30653946)
- [4-vinyl-2,6-dimethoxyphenol results in increased lipid oxidation] which results in increased abundance of Malondialdehyde, in HeLa Cells, Heterografts (PMID 30653946)
- [Acetaldehyde results in increased lipid oxidation] which results in increased abundance of Malondialdehyde, in Hep G2 Cells (PMID 35595033)
- [Acetaldehyde results in increased lipid oxidation] which results in increased abundance of Malondialdehyde, in Hepatocytes, Cell Line (PMID 35595033)
- Acetylcysteine inhibits the reaction [[Chlorpyrifos results in increased lipid oxidation] which results in increased abundance of Malondialdehyde], in Lymphocytes, Cell Line, Tumor (PMID 26257840)
- Acetylcysteine inhibits the reaction [[Hydrogen Peroxide results in increased lipid oxidation] which results in increased abundance of Malondialdehyde], in Caco-2 Cells (PMID 29854080)
- Acetylcysteine inhibits the reaction [[sodium arsenite results in increased lipid oxidation] which results in increased abundance of Malondialdehyde], in THP-1 Cells, Macrophages (PMID 31150806)
- Acetylcysteine inhibits the reaction [[tetrabromobisphenol A results in increased lipid oxidation] which results in increased abundance of Malondialdehyde], in Hepatocytes, Cell Line (PMID 30951941)
- [Acetylcysteine results in decreased lipid oxidation] which results in decreased abundance of Malondialdehyde, in Erythrocytes (PMID 24577230)
- [Acetylcysteine results in increased positive regulation of glutathione biosynthetic process] inhibits the reaction [[Heptachlor results in increased lipid oxidation] which results in increased abundance of Malondialdehyde], in Kidney Tubules, Proximal, Epithelial Cells, Cell Line, Transformed (PMID 30719927)
- [Acrylamide results in increased lipid oxidation] which results in increased abundance of Malondialdehyde, in Retinal Pigment Epithelium, Cell Line (PMID 28159594)
- AEBP1 protein inhibits the reaction [[arenobufagin results in increased lipid oxidation] which results in increased abundance of Malondialdehyde], in Neuroglia, Cell Line, Tumor (PMID 39617010)
- AEBP1 protein inhibits the reaction [MIR149 mRNA promotes the reaction [[arenobufagin results in increased lipid oxidation] which results in increased abundance of Malondialdehyde]], in Neuroglia, Cell Line, Tumor (PMID 39617010)
- [Aflatoxin B1 results in increased lipid oxidation] which results in increased abundance of Malondialdehyde, in Hep G2 Cells (PMID 20737424)
- ALKBH5 protein promotes the reaction [[[Oxygen deficiency co-treated with Oxygen] results in increased lipid oxidation] which results in increased abundance of Malondialdehyde], in Trophoblasts, Cell Line, Transformed (PMID 34995009)
- [Allethrins results in increased lipid oxidation] which results in increased abundance of Malondialdehyde, in Neurons, Cell Line, Tumor (PMID 36074087)
- allicin inhibits the reaction [[Arsenic Trioxide results in increased lipid oxidation] which results in increased abundance of Malondialdehyde], in Liver (PMID 27561292)
- [alpha-solanine results in increased lipid oxidation] which results in increased abundance of Malondialdehyde, in Hep G2 Cells (PMID 34655286)
- alpinetin inhibits the reaction [[IL1B protein results in increased lipid oxidation] which results in increased abundance of Malondialdehyde], in Nucleus Pulposus, Cells, Cultured (PMID 39322069)
- [Aluminum Hydroxide results in increased lipid oxidation] which results in increased abundance of Malondialdehyde, in Neurons, Cell Line, Tumor (PMID 36411272)
- [aluminum maltolate results in increased lipid oxidation] which results in increased abundance of Malondialdehyde, in Neural Stem Cells, Cell Line, Tumor (PMID 30481499)
- [[Amitriptyline co-treated with Paroxetine] results in increased lipid oxidation] which results in increased abundance of Malondialdehyde, in A549 Cells (PMID 36460226)
- [[Amitriptyline co-treated with Paroxetine] results in increased lipid oxidation] which results in increased abundance of Malondialdehyde, in HT29 Cells (PMID 36460226)
- [Amitriptyline results in increased lipid oxidation] which results in increased abundance of Malondialdehyde, in A549 Cells (PMID 36460226)
- [Amitriptyline results in increased lipid oxidation] which results in increased abundance of Malondialdehyde, in HT29 Cells (PMID 36460226)
- [[Antimony Potassium Tartrate results in increased abundance of Antimony] which results in increased lipid oxidation] which results in increased abundance of Malondialdehyde, in PC12 Cells (PMID 39954839)
- [arenobufagin results in increased lipid oxidation] which results in increased abundance of Malondialdehyde, in Neuroglia, Cell Line, Tumor (PMID 39617010)
- Arginine inhibits the reaction [[Iron-Dextran Complex results in increased lipid oxidation] which results in increased abundance of Malondialdehyde], in Human Umbilical Vein Endothelial Cells (PMID 32135237)
- AR protein affects the reaction [[erastin results in increased lipid oxidation] which results in increased abundance of Malondialdehyde], in Prostate, Cell Line, Tumor (PMID 39309439)
- [AR protein results in increased lipid oxidation] which affects the abundance of Malondialdehyde, in Prostate, Cell Line, Tumor (PMID 39309439)
- [arsenic disulfide results in increased lipid oxidation] which results in increased abundance of Malondialdehyde, in Lung, Cell Line, Tumor (PMID 36321791)
- [Arsenic Trioxide results in increased lipid oxidation] which results in increased abundance of Malondialdehyde, in Liver (PMID 27561292)
- [Arsenic Trioxide results in increased lipid oxidation] which results in increased abundance of Malondialdehyde, in Umbilical Veins, Human Umbilical Vein Endothelial Cells, Cells, Cultured (PMID 27750169)
- [[arsenite co-treated with arsenic acid co-treated with Cacodylic Acid co-treated with arsenobetaine] results in increased lipid oxidation] which results in increased abundance of Malondialdehyde, in Caco-2 Cells (PMID 39798443)
- [arsenite results in increased lipid oxidation] which results in increased abundance of Malondialdehyde, in HaCaT Cells (PMID 29572906)
- Ascorbic Acid inhibits the reaction [[Hydrogen Peroxide results in increased lipid oxidation] which results in increased abundance of Malondialdehyde], in K562 Cells (PMID 21751221)
- Ascorbic Acid inhibits the reaction [[sodium arsenite results in increased lipid oxidation] which results in increased abundance of Malondialdehyde], in Bronchi, Epithelial Cells, Cell Line, Transformed (PMID 33388378)
- astaxanthine inhibits the reaction [[erastin results in increased lipid oxidation] which results in increased abundance of Malondialdehyde], in Lens, Crystalline, Epithelial Cells, Cell Line (PMID 37648051)
- astragaloside A inhibits the reaction [HDAC9 protein promotes the reaction [[malondialdehyde-low density lipoprotein, human results in increased lipid oxidation] which results in increased abundance of Malondialdehyde]], in Human Umbilical Vein Endothelial Cells (PMID 36322813)
- astragaloside A inhibits the reaction [[malondialdehyde-low density lipoprotein, human results in increased lipid oxidation] which results in increased abundance of Malondialdehyde], in Human Umbilical Vein Endothelial Cells (PMID 36322813)
- ATF3 protein promotes the reaction [[nickel monoxide results in increased lipid oxidation] which results in increased abundance of Malondialdehyde], in Respiratory Mucosa, Cell Line, Transformed (PMID 35061333)
- ATG16L1 protein affects the reaction [[RSL3 compound results in increased lipid oxidation] which results in increased abundance of Malondialdehyde], in Tongue, Cell Line, Tumor (PMID 40009568)
- ATG16L1 protein affects the reaction [SIRT3 protein promotes the reaction [[RSL3 compound results in increased lipid oxidation] which results in increased abundance of Malondialdehyde]], in Tongue, Cell Line, Tumor (PMID 40009568)
- [Auranofin results in increased lipid oxidation] which results in increased abundance of Malondialdehyde, in Epithelial Cells, Tumor Cells, Cultured, Spheroids, Cellular (PMID 38636790)
- bardoxolone methyl inhibits the reaction [[eriodictyol results in increased lipid oxidation] which results in increased abundance of Malondialdehyde], in Ovary, Cell Line, Tumor (PMID 37020356)
- [beryllium sulfate results in increased lipid oxidation] which results in increased abundance of Malondialdehyde, in Bronchi, Epithelial Cells, Cell Line, Transformed (PMID 36843388)
- [bisphenol A results in increased lipid oxidation] which results in increased abundance of Malondialdehyde, in Urine (PMID 28202054)
- [bisphenol A results in increased lipid oxidation] which results in increased abundance of Malondialdehyde, in HCT116 Cells (PMID 30036487)
- [bisphenol A results in increased lipid oxidation] which results in increased abundance of Malondialdehyde, in Hepatocytes, Cell Line (PMID 29793316)
- [bisphenol A results in increased lipid oxidation] which results in increased abundance of Malondialdehyde, in Retinal Pigment Epithelium, Cell Line (PMID 34664771)
- [bisphenol A results in increased lipid oxidation] which results in increased abundance of Malondialdehyde, in Trophoblasts, Cell Line, Transformed (PMID 38326183)
- BML-275 inhibits the reaction [[Quercetin results in increased lipid oxidation] which results in increased abundance of Malondialdehyde], in Tongue, Cell Line, Tumor (PMID 40009568)
- BML-275 inhibits the reaction [[SIRT3 protein results in increased lipid oxidation] which results in increased abundance of Malondialdehyde], in Tongue, Cell Line, Tumor (PMID 40009568)
- [Cadmium Chloride results in increased lipid oxidation] which results in increased abundance of Malondialdehyde, in Hep G2 Cells (PMID 28422390)
- Caffeine inhibits the reaction [[2,2'-azobis(2-amidinopropane) results in increased lipid oxidation] which results in increased abundance of Malondialdehyde], in Skin, Melanocytes, Cell Line, Tumor (PMID 30555576)
- [Cantharidin results in increased lipid oxidation] which results in increased abundance of Malondialdehyde, in Hepatocytes, Cell Line (PMID 32726682)
- [Carboplatin affects lipid oxidation] which results in increased abundance of Malondialdehyde, in Lung, Cell Line, Tumor (PMID 37951334)
- [Carboplatin affects lipid oxidation] which results in increased abundance of Malondialdehyde, in A549 Cells (PMID 37951334)
- Carboplatin promotes the reaction [[CRT 0066101 affects lipid oxidation] which results in increased abundance of Malondialdehyde], in Lung, Cell Line, Tumor (PMID 37951334)
- Carboplatin promotes the reaction [[CRT 0066101 affects lipid oxidation] which results in increased abundance of Malondialdehyde], in A549 Cells (PMID 37951334)
- [chlorite results in increased lipid oxidation] which results in increased abundance of Malondialdehyde, in Erythrocytes (PMID 27478981)
- Chlormethiazole inhibits the reaction [[triptolide results in increased lipid oxidation] which results in increased abundance of Malondialdehyde], in Hepatocytes, Cell Line, Transformed (PMID 34758665)
- Chloroquine inhibits the reaction [[bisphenol A results in increased lipid oxidation] which results in increased abundance of Malondialdehyde], in Trophoblasts, Cell Line, Transformed (PMID 38326183)
- Chloroquine inhibits the reaction [[Particulate Matter results in increased lipid oxidation] which results in increased abundance of Malondialdehyde], in Neurons, Cell Line, Tumor (PMID 36700298)
- [Chlorpyrifos results in increased lipid oxidation] which results in increased abundance of Malondialdehyde, in Lymphocytes, Cell Line, Tumor (PMID 26257840)
- Cilastatin inhibits the reaction [[Vancomycin results in increased lipid oxidation] which results in increased abundance of Malondialdehyde], in Kidney Tubules, Proximal, Cell Line, Transformed (PMID 28549670)
- [Cisplatin results in increased lipid oxidation] which results in increased abundance of Malondialdehyde, in A549 Cells (PMID 36460226)
- [Cisplatin results in increased lipid oxidation] which results in increased abundance of Malondialdehyde, in HT29 Cells (PMID 36460226)
- [[cobaltous chloride co-treated with Glucose] results in increased lipid oxidation] which results in increased abundance of Malondialdehyde, in Retina, Endothelial Cells, Cells, Cultured (PMID 25192544)
- [cobaltous chloride results in decreased abundance of Oxygen] inhibits the reaction [[erastin results in increased lipid oxidation] which results in increased abundance of Malondialdehyde], in HeLa Cells (PMID 38727079)
- [cobaltous chloride results in increased abundance of Oxygen] inhibits the reaction [[erastin results in increased lipid oxidation] which results in increased abundance of Malondialdehyde], in Cervix Uteri, Cell Line, Tumor (PMID 38727079)
- [cobaltous chloride results in increased lipid oxidation] which results in increased abundance of Malondialdehyde, in Hep G2 Cells (PMID 23326189)
- [cobalt oxide results in increased lipid oxidation] which results in increased abundance of Malondialdehyde, in Hep G2 Cells (PMID 23326189)
- cordycepin inhibits the reaction [[erastin results in increased lipid oxidation] which results in increased abundance of Malondialdehyde], in Kidney Tubules, Proximal, Cell Line, Transformed (PMID 38014886)
- [CRT 0066101 affects lipid oxidation] which results in increased abundance of Malondialdehyde, in Lung, Cell Line, Tumor (PMID 37951334)
- [CRT 0066101 affects lipid oxidation] which results in increased abundance of Malondialdehyde, in A549 Cells (PMID 37951334)
- CRT 0066101 promotes the reaction [[Carboplatin affects lipid oxidation] which results in increased abundance of Malondialdehyde], in Lung, Cell Line, Tumor (PMID 37951334)
- CRT 0066101 promotes the reaction [[Carboplatin affects lipid oxidation] which results in increased abundance of Malondialdehyde], in A549 Cells (PMID 37951334)
- Curcumin inhibits the reaction [[bisphenol A results in increased lipid oxidation] which results in increased abundance of Malondialdehyde], in Hepatocytes, Cell Line (PMID 29793316)
- Curcumin inhibits the reaction [[Firemaster BP-6 results in increased lipid oxidation] which results in increased abundance of Malondialdehyde], in Liver, Cell Line, Transformed (PMID 39934342)
- [cyanoginosin LR results in increased lipid oxidation] which results in increased abundance of Malondialdehyde, in Aorta, Myocytes, Smooth Muscle, Cell Line (PMID 35905885)
- Cyclosporine inhibits the reaction [[Iron-Dextran Complex results in increased lipid oxidation] which results in increased abundance of Malondialdehyde], in Human Umbilical Vein Endothelial Cells (PMID 32135237)
- [cyfluthrin results in increased lipid oxidation] which results in increased abundance of Malondialdehyde, in Neural Stem Cells, Cell Line, Tumor (PMID 31330490)
- CYP1B1 protein promotes the reaction [[1-nitropyrene affects lipid oxidation] which results in increased abundance of Malondialdehyde], in Trophoblasts, Cell Line, Transformed (PMID 37993079)
- CYP1B1 protein promotes the reaction [[1-nitropyrene affects lipid oxidation] which results in increased abundance of Malondialdehyde], in Placenta, Cell Line, Tumor (PMID 37993079)
- [darolutamide results in increased lipid oxidation] which results in increased abundance of Malondialdehyde, in Prostate, Cell Line, Tumor (PMID 39309439)
- DDIT3 protein inhibits the reaction [ginsenoside Re inhibits the reaction [[Glucose results in increased lipid oxidation] which results in increased abundance of Malondialdehyde]], in Trophoblasts, Cell Line, Transformed (PMID 39798073)
- Deferoxamine inhibits the reaction [[beryllium sulfate results in increased lipid oxidation] which results in increased abundance of Malondialdehyde], in Bronchi, Epithelial Cells, Cell Line, Transformed (PMID 36843388)
- Deferoxamine inhibits the reaction [[bisphenol A results in increased lipid oxidation] which results in increased abundance of Malondialdehyde], in Trophoblasts, Cell Line, Transformed (PMID 38326183)
- Deferoxamine inhibits the reaction [[Firemaster BP-6 results in increased lipid oxidation] which results in increased abundance of Malondialdehyde], in Liver, Cell Line, Transformed (PMID 39934342)
- Deferoxamine inhibits the reaction [[sinpeinine A results in increased lipid oxidation] which results in increased abundance of Malondialdehyde], in HT29 Cells (PMID 39551424)
- Deferoxamine inhibits the reaction [[sinpeinine A results in increased lipid oxidation] which results in increased abundance of Malondialdehyde], in HCT116 Cells (PMID 39551424)
- Deoxyglucose inhibits the reaction [ginsenoside Re inhibits the reaction [[Glucose results in increased lipid oxidation] which results in increased abundance of Malondialdehyde]], in Trophoblasts, Cell Line, Transformed (PMID 39798073)
- Dimethyl Fumarate inhibits the reaction [[1,3-dichloro-2-propanol results in increased lipid oxidation] which results in increased abundance of Malondialdehyde], in Hep G2 Cells (PMID 35870111)
- diphenyleneiodonium inhibits the reaction [[[cobaltous chloride co-treated with Glucose] results in increased lipid oxidation] which results in increased abundance of Malondialdehyde], in Retina, Endothelial Cells, Cells, Cultured (PMID 25192544)
- Ditiocarb inhibits the reaction [YY1 protein inhibits the reaction [jujuboside A inhibits the reaction [[[Glucose co-treated with Fatty Acids, Nonesterified] results in increased lipid oxidation] which results in increased abundance of Malondialdehyde]]], in Hep G2 Cells (PMID 39059604)
- DLGAP4 mRNA alternative form inhibits the reaction [[1-Methyl-4-phenylpyridinium results in increased lipid oxidation] which results in increased abundance of Malondialdehyde], in Neurons, Cell Line, Tumor (PMID 37822284)
- dorsomorphin inhibits the reaction [Resveratrol inhibits the reaction [[Glucose results in increased lipid oxidation] which results in increased abundance of Malondialdehyde]], in Human Umbilical Vein Endothelial Cells (PMID 26188290)
- [Dust results in increased lipid oxidation] which results in increased abundance of Malondialdehyde, in Epithelium, Corneal, Cells, Cultured (PMID 27131017)
- Edaravone inhibits the reaction [[Iron-Dextran Complex results in increased lipid oxidation] which results in increased abundance of Malondialdehyde], in Human Umbilical Vein Endothelial Cells (PMID 32135237)
- epigallocatechin gallate promotes the reaction [[arsenite results in increased lipid oxidation] which results in increased abundance of Malondialdehyde], in HaCaT Cells (PMID 29572906)
- erastin promotes the reaction [[darolutamide results in increased lipid oxidation] which results in increased abundance of Malondialdehyde], in Prostate, Cell Line, Tumor (PMID 39309439)
- [erastin results in increased lipid oxidation] which results in increased abundance of Malondialdehyde, in Lens, Crystalline, Epithelial Cells, Cell Line (PMID 37648051)
- [erastin results in increased lipid oxidation] which results in increased abundance of Malondialdehyde, in Salivary Glands, Cell Line, Tumor (PMID 38253083)
- [erastin results in increased lipid oxidation] which results in increased abundance of Malondialdehyde, in Kidney Tubules, Proximal, Cell Line, Transformed (PMID 38014886)
- [erastin results in increased lipid oxidation] which results in increased abundance of Malondialdehyde, in Prostate, Cell Line, Tumor (PMID 39309439)
- [erastin results in increased lipid oxidation] which results in increased abundance of Malondialdehyde, in Cervix Uteri, Cell Line, Tumor (PMID 38727079)
- [erastin results in increased lipid oxidation] which results in increased abundance of Malondialdehyde, in HeLa Cells (PMID 38727079)
- [erastin results in increased lipid oxidation] which results in increased abundance of Malondialdehyde, in Tongue, Cell Line, Tumor (PMID 40009568)
- [eriodictyol results in increased lipid oxidation] which results in increased abundance of Malondialdehyde, in Ovary, Cell Line, Tumor (PMID 37020356)
- [Ethanol results in increased lipid oxidation] which results in increased abundance of Malondialdehyde, in Hep G2 Cells (PMID 35595033)
- [Ethanol results in increased lipid oxidation] which results in increased abundance of Malondialdehyde, in Hepatocytes, Cell Line (PMID 35595033)
- [Ethanol results in increased lipid oxidation] which results in increased abundance of Malondialdehyde, in Stomach, Epithelial Cells, Cell Line (PMID 38341112)
- FANCA mRNA alternative form affects the reaction [[Lipopolysaccharides affects lipid oxidation] which results in increased abundance of Malondialdehyde], in Kidney Tubules, Proximal, Cell Line, Transformed (PMID 37483096)
- [FASN protein affects lipid oxidation] which affects the abundance of Malondialdehyde, in Prostate, Cell Line, Tumor (PMID 39309439)
- FASN protein affects the reaction [[AR protein results in increased lipid oxidation] which affects the abundance of Malondialdehyde], in Prostate, Cell Line, Tumor (PMID 39309439)
- FASN protein affects the reaction [[erastin results in increased lipid oxidation] which results in increased abundance of Malondialdehyde], in Prostate, Cell Line, Tumor (PMID 39309439)
- [Fatty Acids, Nonesterified results in increased lipid oxidation] which results in increased abundance of Malondialdehyde, in Hepatocytes, Cell Line (PMID 24735863)
- [Fatty Acids, Nonesterified results in increased lipid oxidation] which results in increased abundance of Malondialdehyde, in Hep G2 Cells (PMID 24735863)
- Fenofibrate inhibits the reaction [[Fatty Acids, Nonesterified results in increased lipid oxidation] which results in increased abundance of Malondialdehyde], in Hepatocytes, Cell Line (PMID 24735863)
